Ligand: Podxl2
Organism: Mus musculus
Protein name: Podocalyxin-like protein 2

Receptors in cell-cell communication lists:
- Sell (L-selectin): listed by Baccin 2020, Cain 2020, CellTalkDB, ConnectomeDB2025, LIANA mouse consensus, NicheNet v1, Skelly 2018; inferred from the human pair; membrane ligand; curators' verdict: correct; PMID 12889478
- Sele (E-selectin): listed by ConnectomeDB2025; inferred from the human pair; PMID 18606703
- Selp (P-selectin): listed by ConnectomeDB2025; inferred from the human pair; PMID 18606703